# Histone H2B
Type: protein family
Organism: Homo sapiens
Identifier: SIGNOR-PF68
Members: H2BE1, H2BC12, H2BC11, H2BW2, H2BC17, H2BC3, H2BS1, H2BC5, H2BC4, H2BC21, H2BC18, H2BC20P, H2BW1, H2BU1, H2BC9, H2BC1, H2BC15, H2BC14, H2BC13

Targets:
1. Histone H2B (protein family) up-regulates RNF168 by binding. PMID 19203578
2. Histone H2B (protein family) is a component of Nucleosome (complex). PMID 21812398